# Short rib-polydactyly syndrome, Verma-Naumoff type
Organism: Homo sapiens
Source: DisGeNet, disease

Members (5):
- DYNC2H1, DYNC2I1, DYNC2I2, IFT80, WDR35